Pathway: biotin biosynthesis
Organism: Brucella abortus biovar 1 (strain 9-941)

Class: Cofactor biosynthesis

Sub-pathway: biotin from 7,8-diaminononanoate
Step 1 of 2: ATP-dependent dethiobiotin synthetase BioD, gene bioD (BruAb2_0732), UniProt Q577P6, EC 6.3.3.3
  (7R,8S)-7,8-diammoniononanoate + CO2 + ATP = (4R,5S)-dethiobiotin + ADP + phosphate + 3 H(+) [RHEA:15805]
  Cofactors: Mg(2+)
  Location: Cytoplasm
  Evidence for the pathway: by sequence model
Step 2 of 2: Biotin synthase, gene bioB (BruAb2_0730), UniProt Q577P8, EC 2.8.1.6
  (4R,5S)-dethiobiotin + (sulfur carrier)-SH + 2 reduced [2Fe-2S]-[ferredoxin] + 2 S-adenosyl-L-methionine = (sulfur carrier)-H + biotin + 2 5'-deoxyadenosine + 2 L-methionine + 2 oxidized [2Fe-2S]-[ferredoxin] [RHEA:22060]
  Cofactors: [4Fe-4S] cluster, [2Fe-2S] cluster
  Evidence for the pathway: by sequence model
